MNXR106114: Resistance-Nodulation-Cell Division (RND)

Reaction: hydrogencarbonate (MNXM1094693) [side 1] + S-glutathionyl-ethacrynic-acid (MNXM162248) [side 1] + prostaglandin E2 (MNXM661) [side 2] = hydrogencarbonate (MNXM1094693) [side 2] + S-glutathionyl-ethacrynic-acid (MNXM162248) [side 2] + prostaglandin E2 (MNXM661) [side 1]
Mass and charge balanced. Transport between compartments.
EC numbers: 2.A.60.1.14

The same reaction in each source database:
- BiGG r2217 (Resistance-Nodulation-Cell Division (RND)): Bicarbonate [extracellular] + Prostaglandin E2 [cytosol] + S-glutathionyl-ethacrynic-acid [extracellular] = Bicarbonate [cytosol] + Prostaglandin E2 [extracellular] + S-glutathionyl-ethacrynic-acid [cytosol]
